LexA repressor (lexA, b4043, UniProt P0A7C2)

Organism: Escherichia coli K-12 MG1655
EC: 3.4.21.88
General function: transcription, DNA-templated
Specific function: Represses a number of genes involved in the response to DNA damage (SOS response), including recA and lexA. Binds to the 16 bp palindromic sequence 5'-CTGTATATATATACAG-3'. In the presence of single-stranded DNA, RecA interacts with LexA causing an autocatalytic cleavage which disrupts the DNA-binding part of LexA, leading to derepression of the SOS regulon and eventually DNA repair. Implicated in hydroxy radical-mediated cell death induced by hydroxyurea treatment (PubMed:20005847).The SOS response controls an apoptotic-like death (ALD) induced (in the absence of the mazE-mazF toxin-antitoxin module) in response to DNA damaging agents that is mediated by RecA and LexA (PubMed:22412352).

Gene Ontology:
Function: cellular response to DNA damage stimulus; DNA binding; DNA repair; DNA replication; negative regulation of transcription, DNA-templated; serine-type endopeptidase activity; SOS response; transcription, DNA-templated